A human gene variant entry

Variations:
  mutation R661W; ClinVar: 13087; dbSNP: rs137853294; COSM: 861
  mutation R251*; ClinVar: 428681; dbSNP: rs1131690863; COSM: 878
  mutation M208V; COSM: 859
  mutation L158S; COSM: 860
  mutation I138S; COSM: 862
  mutation S794I; COSM: 864

Networks:
  Cell cycle (cancer) (nt06230)
  Bladder cancer (nt06265)
  Small cell lung cancer (nt06267)

Diseases:
  Small cell lung cancer (H00013)
  Bladder cancer (H00022)

Name of this variant: RB1 mutation
KEGG variant 5925v2, Homo sapiens
Type: 
Gene: RB1  RB transcriptional corepressor 1

References:
  Miyamoto H et al. Retinoblastoma gene mutations in primary human bladder cancer. Br J Cancer 71:831-5 (1995) PMID:7710951
  Peifer M et al. Integrative genome analyses identify key somatic driver mutations of small-cell lung cancer. Nat Genet 44:1104-10 (2012) doi:10.1038/ng.2396
